The ABC Lignin Precursor Transporters (ALPT) Family (TC 9.C.8)

Transporter Classification Database family. Class 9: Incompletely Characterized Transport Systems; subclass 9.C: Functionally characterized transporters lacking identified sequences.

Lignin is a complex biopolymer derived primarily from the condensation of three monomeric precursors, the monolignols. The synthesis of monolignols occurs in the cytoplasm. To reach the cell wall where they are oxidized and polymerized, they must be transported across the cell membrane. Using isolated plasma and vacuolar membrane vesicles prepared from Arabidopsis, together with applying different transporter inhibitors in the assays, Miao and Liu (2010) examined the uptake of monolignols and their derivatives by these native membrane vesicles. They demonstrated that the transport of lignin precursors across plasmalemma and their sequestration into vacuoles are ATP-dependent primary-transport processes, involving ATP-binding cassette-like transporters. Moreover, both plasma and vacuolar membrane vesicles selectively transported different forms of lignin precursors. In the presence of ATP, the inverted plasma membrane vesicles preferentially took up monolignol aglycones, whereas the vacuolar vesicles were more specific for glucoconjugates, suggesting that the different ATP-binding cassette-like transporters recognize different chemical forms in conveying them to distinct sites, and that glucosylation of monolignols is necessary for their vacuolar storage but not required for direct transport to the cell wall in Arabidopsis (Liu et al., 2011). How do lignin precursors (monolignols) get from inside the cell out to the cell wall where they are polymerized? Modeling indicates that monolignols can passively diffuse through lipid bilayers (Perkins et al. 2022). Lignin is an aromatic plant cell wall polymer that facilitates water transport through the vasculature of plants. Lignin has the ability to reduce bacterial growth (Grossman et al. 2022). Lignin damages the S. aureus cell membrane, causes increased cell clustering, and inhibits growth synergistically with tunicamycin, a teichoic acid synthesis inhibitor. Lignin restored the susceptibility of genetically resistant S. aureus isolates to penicillin and oxacillin, decreased the intracellular pH, impaired normal cell division, and rendered cells more resistant to detergent-induced lysis. Transcriptome sequencing (RNA-Seq) differential expression (DE) analysis of lignin-treated cultures revealed significant gene expression changes (P < 0.05 with a 5% false discovery rate related to the cell envelope, cell wall physiology, fatty acid metabolism, and stress resistance. Moreover, a pattern of concurrent up- and downregulation of genes within biochemical pathways involved in transmembrane transport and cell wall physiology was observed, which likely reflects an attempt to tolerate or compensate for lignin-induced damage (Grossman et al. 2022).